N-acetyl-D-glucosamine kinase (nagK, UniProt P75959)

Organism: Escherichia coli K-12
EC: 2.7.1.59

Function
Involved in N-acetylglucosamine kinase activity. Catalyzes the phosphorylation of N-acetyl-D-glucosamine (GlcNAc) derived from cell-wall degradation, yielding GlcNAc-6-P. Has also low level glucokinase activity in vitro.

Reactions catalysed
N-Acetyl-D-glucosamine + Adenosine triphosphate => N-Acetyl-D-Glucosamine 6-Phosphate + Adenosine diphosphate + Hydrogen Ion